A biosynthetic gene cluster
Organism: Penicillium terrestre (NCBI taxon 374132)
Biosynthetic class: terpene
Locus: MH388470.1, positions 1-24396. Evidence linking the locus to the compound: Knock-out studies
Annotation: completeness unknown, quality questionable.

Genes, in cluster order
- QBC75452.1: MacR
- QBC75451.1: MacC. predicted role: biosynthetic, additional; domains p450
- QBC75450.1: MacB
- QBC75449.1: MacG. predicted role: biosynthetic, additional; domains ubiA
- QBC75448.1: MacA. predicted role: biosynthetic; domain order PKS_KS(Iterative-KS) - PKS_AT - PKS_DH - PKS_KR - PKS_PP
- QBC75447.1: MacH. predicted role: biosynthetic, additional; domains p450
- QBC75446.1: MacI
- QBC75445.1: MacD. predicted role: biosynthetic, additional
- QBC75444.1: MacE
- QBC75443.1: MacJ
- QBC75442.1: MacF. predicted role: biosynthetic, additional

References: PMID 28926261

This cluster makes 4-oxomacrophorin A, macrophorin A, 5'-epimacrophorin B (MIBiG BGC0002615).

Compounds
- 4-oxomacrophorin A: SMILES C[C@]12CCCC([C@@H]1CCC(=C)[C@@H]2C[C@]34[C@H](O3)C(=O)C(=CC4=O)CO)(C)C; database ids npatlas:NPA014543
- macrophorin A: SMILES C[C@]12CCCC([C@@H]1CCC(=C)[C@@H]2C[C@]34[C@H](O3)[C@@H](C(=CC4=O)CO)O)(C)C; database ids npatlas:NPA024691
- 5'-epimacrophorin B: SMILES C=C1CC[C@H]2C(C)(C)C(=O)CC[C@]2(C)[C@H]1C[C@]12O[C@H]1[C@H](O)C(CO)=CC2=O; database ids npatlas:NPA025734